Arabidopsis thaliana: enzymatic reactions outside pathways, EC 3.5

Source: AraCyc

Reactions:
- an N-terminal asparaginyl-[protein] + H2O => an N-terminal L-aspartyl-[protein] + ammonium (EC 3.5.1.121; RXN-17849)
   enzyme: protein N-terminal asparagine amidohydrolase, encoded by AT2G44420
- H2O + formamide => ammonium + formate (EC 3.5.1.49; FORMAMIDASE-RXN)
   enzyme: formamidase, encoded by AT4G37550, AT4G37560
- (+)-7-epi-jasmonoyl-L-isoleucine + H2O => (+)-7-epi-jasmonate + L-isoleucine (EC 3.5.1.127; RXN-18484)
   enzyme: jasmonoyl-L-amino acid hydrolase, encoded by AT1G51780, AT5G56650, AT5G54140
   enzyme: jasmonoyl-L-isoleucine hydrolase, encoded by ILL4 (AT1G51760); located in endoplasmic reticulum; evidence: PMID 11923288, 10072397, 9342878, 24052260. Note: A gene family of six members of IAA-amino acid hydrolase has been reported in Arabidopsis. Among them, three have been shown, genetically and/or biochemically, to be physiologically relevant to IAA conjugate hydrolysis. In-vitro assay of purified GST-fusion protein of IAR3 indicates it specifically hydrolyzes IAA-ala. The mutant plant has reduced sensitivity to IAA-ala treatment. Arabidopsis thaliana contains seven genes encoding members of the IAA-amino acid hydrolase family (ILL1, ILL2, ILL3, ILL4, ILL5, AT1G44350, and ilr1). A few have been shown, genetically and/or biochemically, to be physiologically relevant to IAA conjugate hydrolysis [PMID 11923288]. The ILL4 gene (also known IAR3) is expressed most strongly in roots, stems, and flowers. It was initially described as a wound- and jasmonate-induced gene, and named Jasmonate Responsive 3 (JR3) [PMID 9342878]. In vitro assay of purified GST-fusion protein indicated it specifically hydrolyzes (indol-3-yl)acetyl-L-alanine [PMID 10072397]. After a homologue of ILL4 from Nicotiana attenuata (named G-55037) was shown to catalyze the hydrolysis of both (indol-3-yl)acetyl-L-alanine and (+)-7-epi-jasmonoyl-L-isoleucine, the activity of ILL4 against jasmonoyl-animo acid conjugates has been tested. The gene was cloned (without its N-terminal signal peptide) with a His tag and expressed in Escherichia coli, and the recombinant protein was purified. As with the Nicotiana attenuata enzyme, ILL4 was shown to efficiently hydrolyze (+)-7-epi-jasmonoyl-L-isoleucine. In addition, the enzyme was shown to hydrolyze the hydroxylated derivative, (+)-7-epi-12-hydroxyjasmonoyl-L-isoleucine, producing cis-tuberonic acid [PMID 24052260].
   enzyme: indole-3-acetyl-L-alanine hydrolase, encoded by ILL2 (AT5G56660); located in endoplasmic reticulum; evidence: PMID 11923288. Note: A gene family of six members of IAA-amino acid hydrolase has been reported in Arabidopsis. Among them, three have been shown, genetically and/or biochemically, to be physiologically relevant to IAA conjugate hydrolysis. In-vitro assay of purified GST-fusion protein of ILL2 indicates it most efficiently hydrolyzes IAA-ala.
   enzyme: indole-3-acetyl-leu hydrolase, encoded by ilr1 (AT3G02875); located in endoplasmic reticulum; evidence: PMID 7792599, 11923288. Note: A gene family of six members of IAA-amino acid hydrolase has been reported in Arabidopsis. Among them, three have been shown, genetically and/or biochemically, to be physiologically relevant to IAA conjugate hydrolysis. In-vitro assay of purified GST-fusion protein of ILR1 indicates it efficiently hydrolyzes IAA-leu. The mutant plant has reduced sensitivity to IAA-leu treatment.
   enzyme: jasmonoyl-L-isoleucine hydrolase, encoded by AT1G44350; evidence: PMID 11923288, 24052260. Note: Arabidopsis thaliana contains seven genes encoding members of the IAA-amino acid hydrolase family (ILL1, ILL2, ILL3, ILL4, ILL5, ILL6, and ILR1). A few have been shown, genetically and/or biochemically, to be physiologically relevant to IAA conjugate hydrolysis [PMID 11923288]. After a homologue of ILL4 from Nicotiana attenuata (named J1H) was shown to catalyze the hydrolysis of both (indol-3-yl)acetyl-L-alanine and (+)-7-epi-jasmonoyl-L-isoleucine, the activity of ILL4 and the related ILL6 against jasmonoyl-animo acid conjugates was tested [PMID 24052260]. The gene was cloned (without its N-terminal signal peptide) with a His tag and expressed in Escherichia coli, and the recombinant protein was purified. As with the Nicotiana attenuata enzyme, ILL6 was shown to efficiently hydrolyze both (indol-3-yl)acetyl-L-alanine and (+)-7-epi-jasmonoyl-L-isoleucine (although less efficiently than ILL4). In addition, the enzyme was shown to hydrolyze the hydroxylated derivative, (+)-7-epi-12-hydroxyjasmonoyl-L-isoleucine, producing cis-tuberonic acid [PMID 24052260].
- adenosine + H2O + H+ => inosine + ammonium (EC 3.5.4.4; ADENODEAMIN-RXN)
   enzyme: adenosine deaminase, encoded by AT4G04880
- linuron + H2O => N,O-dimethylhydroxylamine + CO2 + 3,4-dichloroaniline (EC 3.5.1; RXN-15526)
   enzyme: enzyme, encoded by AT3G55850
- a β-lactam + H2O => a substituted β-amino acid + H+ (EC 3.5.2.6; BETA-LACTAMASE-RXN)
   enzyme: beta-lactamase, encoded by AT1G19025, AT5G63420, AT2G01730, AT1G27410, AT2G45700, AT4G33540
- H2O + 1-aminocyclopropane-1-carboxylate => ammonium + 2-oxobutanoate (EC 3.5.99.7; 4.1.99.4-RXN)
   enzyme: D-cysteine desulfhydrase, encoded by AT1G48420
- 2'-deoxyadenosine + H2O + H+ => 2'-deoxyinosine + ammonium (EC 3.5.4.4; ADDALT-RXN)
   enzyme: adenosine deaminase, encoded by AT4G04880
- 4-(γ-L-glutamylamino)butanoate + H2O => L-glutamate + 4-aminobutanoate (EC 3.5.1.94; RXN0-3942)
   enzyme: gamma-glutamyl-gamma-aminobutyrate hydrolase, encoded by AT5G38200, AT1G15040, AT1G66860
- an S-(1-hydroxy-2-oxopropyl)-[protein]-L-cysteine + H2O <=> a [protein]-L-cysteine + (R)-lactate + H+ (EC 3.5.1.124; RXN-17634)
   enzyme: protein deglycase, encoded by AT3G02720
- 2 H+ + urea + H2O => 2 ammonium + CO2 (EC 3.5.1.5; UREASE-RXN)
   enzyme: urease, encoded by AT1G67550
- N-(4-oxoglutaryl)-L-cysteinylglycine + H2O => 2-oxoglutarate + L-cysteinylglycine (EC 3.5.1.128; RXN-18696)
   enzyme: deaminated glutathione amidase, encoded by AT4G08790
- an N-(long-chain-acyl)ethanolamine + H2O => a long-chain fatty acid + ethanolamine (EC 3.5.1.60; 3.5.1.60-RXN)
   enzyme: N-(long-chain-acyl)ethanolamine deacylase, encoded by AT5G64440
- an N-terminal L-glutaminyl-[protein] + H2O => an N-terminal L-glutamyl-[protein] + ammonium (EC 3.5.1.122; RXN-17879)
   enzyme: protein N-terminal glutamine amidohydrolase, encoded by AT2G41760
- 3-phenylpropionitrile + 2 H2O => 3-phenylpropanoate + ammonium (EC 3.5.5.1; RXN-18229)
   enzyme: 3-phenylpropionitrile nitrilase, encoded by NIT3 (AT3G44320.1), NIT2 (AT3G44300.1)
- a mercapturate + H2O => an L-cysteine-S-conjugate + acetate (EC 3.5.1.14, 3.5.1.114; RXN-13684)
   enzyme: N-acyl-aliphatic-L-amino acid amidohydrolase, encoded by AT4G38220, AT1G44820, AT1G44180
- a jasmonoyl-L-amino acid + H2O => a jasmonate + an L-amino acid (EC 3.5.1.127; RXN-18493)
   enzyme: jasmonoyl-L-amino acid hydrolase, encoded by AT1G51780, AT5G56650, AT5G54140
   enzyme: jasmonoyl-L amino acid hydrolase ILL4, encoded by ILL4 (AT1G51760); located in endoplasmic reticulum; evidence: PMID 11923288, 10072397, 9342878, 24052260. Note: A gene family of six members of IAA-amino acid hydrolase has been reported in Arabidopsis. Among them, three have been shown, genetically and/or biochemically, to be physiologically relevant to IAA conjugate hydrolysis. In-vitro assay of purified GST-fusion protein of IAR3 indicates it specifically hydrolyzes IAA-ala. The mutant plant has reduced sensitivity to IAA-ala treatment. Arabidopsis thaliana contains seven genes encoding members of the IAA-amino acid hydrolase family (ILL1, ILL2, ILL3, ILL4, ILL5, AT1G44350, and ilr1). A few have been shown, genetically and/or biochemically, to be physiologically relevant to IAA conjugate hydrolysis [PMID 11923288]. The ILL4 gene (also known IAR3) is expressed most strongly in roots, stems, and flowers. It was initially described as a wound- and jasmonate-induced gene, and named Jasmonate Responsive 3 (JR3) [PMID 9342878]. In vitro assay of purified GST-fusion protein indicated it specifically hydrolyzes (indol-3-yl)acetyl-L-alanine [PMID 10072397]. After a homologue of ILL4 from Nicotiana attenuata (named G-55037) was shown to catalyze the hydrolysis of both (indol-3-yl)acetyl-L-alanine and (+)-7-epi-jasmonoyl-L-isoleucine, the activity of ILL4 against jasmonoyl-animo acid conjugates has been tested. The gene was cloned (without its N-terminal signal peptide) with a His tag and expressed in Escherichia coli, and the recombinant protein was purified. As with the Nicotiana attenuata enzyme, ILL4 was shown to efficiently hydrolyze (+)-7-epi-jasmonoyl-L-isoleucine. In addition, the enzyme was shown to hydrolyze the hydroxylated derivative, (+)-7-epi-12-hydroxyjasmonoyl-L-isoleucine, producing cis-tuberonic acid [PMID 24052260].
   enzyme: indole-3-acetyl-L-alanine hydrolase, encoded by ILL2 (AT5G56660); located in endoplasmic reticulum; evidence: PMID 11923288. Note: A gene family of six members of IAA-amino acid hydrolase has been reported in Arabidopsis. Among them, three have been shown, genetically and/or biochemically, to be physiologically relevant to IAA conjugate hydrolysis. In-vitro assay of purified GST-fusion protein of ILL2 indicates it most efficiently hydrolyzes IAA-ala.
   enzyme: indole-3-acetyl-leu hydrolase, encoded by ilr1 (AT3G02875); located in endoplasmic reticulum; evidence: PMID 7792599, 11923288. Note: A gene family of six members of IAA-amino acid hydrolase has been reported in Arabidopsis. Among them, three have been shown, genetically and/or biochemically, to be physiologically relevant to IAA conjugate hydrolysis. In-vitro assay of purified GST-fusion protein of ILR1 indicates it efficiently hydrolyzes IAA-leu. The mutant plant has reduced sensitivity to IAA-leu treatment.
   enzyme: IAA-amino acid hydrolase ILR1-like 6, encoded by AT1G44350; evidence: PMID 11923288, 24052260. Note: Arabidopsis thaliana contains seven genes encoding members of the IAA-amino acid hydrolase family (ILL1, ILL2, ILL3, ILL4, ILL5, ILL6, and ILR1). A few have been shown, genetically and/or biochemically, to be physiologically relevant to IAA conjugate hydrolysis [PMID 11923288]. After a homologue of ILL4 from Nicotiana attenuata (named J1H) was shown to catalyze the hydrolysis of both (indol-3-yl)acetyl-L-alanine and (+)-7-epi-jasmonoyl-L-isoleucine, the activity of ILL4 and the related ILL6 against jasmonoyl-animo acid conjugates was tested [PMID 24052260]. The gene was cloned (without its N-terminal signal peptide) with a His tag and expressed in Escherichia coli, and the recombinant protein was purified. As with the Nicotiana attenuata enzyme, ILL6 was shown to efficiently hydrolyze both (indol-3-yl)acetyl-L-alanine and (+)-7-epi-jasmonoyl-L-isoleucine (although less efficiently than ILL4). In addition, the enzyme was shown to hydrolyze the hydroxylated derivative, (+)-7-epi-12-hydroxyjasmonoyl-L-isoleucine, producing cis-tuberonic acid [PMID 24052260].
- H2O + N-(4-aminobenzoyl)-L-glutamate <=> 4-aminobenzoate + L-glutamate (EC 3.5.1; RXN0-5040)
   enzyme: p-aminobenzoylglutamate hydrolase, gene not recorded; evidence: PMID 17698154. Note: Partially purified protein was isolated from roots of Arabidopsis thaliana, it was shown to have folate hydrolyzing properties with a molecular weight of 200kDa. The protein was able to hydrolyse p-aminobenzoyl glutamate to 4-aminobenzoate and L-glutamate. Biochemical characterization of the enzyme indicates it to be a metalloenzyme [PMID 17698154].
- a 6-(N-acetyl-α-D-glucosaminyl)-1-phosphatidyl-1D-myo-inositol + H2O => a 6-(α-D-glucosaminyl)-1-phosphatidyl-1D-myo-inositol + acetate (EC 3.5.1.89; 3.1.1.69-RXN)
   enzyme: N-acetylglucosaminylphosphatidylinositol deacetylase, encoded by AT3G58130, AT2G27340
- an N-methoxy-N-methyl-N'-phenylurea compound + H2O => N,O-dimethylhydroxylamine + CO2 + 3,4-disubstituted-aniline (EC 3.5.1, 3.5.1; RXN-21351)
   enzyme: enzyme, encoded by AT3G55850
- oleamide + H2O => oleate + ammonium (EC 3.5.1.99; RXN-10756)
   enzyme: N-(long-chain-acyl)ethanolamine deacylase, encoded by AT5G64440
- a sphingosine ceramide + H2O => sphingosine + a fatty acid (EC 3.5.1.23; CERAMIDASE-RXN)
   enzyme: ceramidase, encoded by AT2G38010, AT1G28240, AT1G07380, AT4G09630, AT4G22330, AT2G02910, AT5G46220, AT5G42660, AT1G34550, AT1G53040, AT4G38500, AT5G58980
- an Nω-(1-hydroxy-2-oxopropyl)-[protein]-L-arginine + H2O <=> a [protein]-L-arginine + (R)-lactate + H+ (EC 3.5.1.124; RXN-17630)
   enzyme: protein deglycase, encoded by AT3G02720
- H2O + a monocarboxylic acid amide => a monocarboxylate + ammonium (EC 3.5.1.4; AMIDASE-RXN)
   enzyme: amidase, encoded by AT1G08980; evidence: PMID 16738862, 17555521, 15749753, 12430025, 12620340. Note: Indole-3-acetic acid (IAA) is a major form of the phytohormone auxin that is found throughout the plant kingdom [PMID 15749753]. This enzyme can catalyze the formation of IAA from indole-3-acetamide (IAM), a metabolite shown to exist in Arabidopsis thaliana grown under sterile conditions, demonstrating that this compound is not coming from bacterial contamination [PMID 12430025]. Unlike similar proteins found in other organisms which act as homodimers, AMI1 appears to exist as a monomer [PMID 12620340, 17555521]. Ser137 is required for AMI1 enzymatic activity [PMID 17555521]. Purified recombinant AMI1 has its highest activity with indole-3-acetamide followed by L-asparagine, 1-naphthalene-acetamide, and nicotinamide [PMID 12620340].
- an N-acylated aliphatic-L-amino acid + H2O => a carboxylate + an aliphatic L-amino acid (EC 3.5.1.14; AMINOACYLASE-RXN)
   enzyme: N-acyl-aliphatic-L-amino acid amidohydrolase, encoded by AT4G38220, AT1G44820, AT1G44180
- a nitrile + 2 H2O => a carboxylate + ammonium (EC 3.5.5.1; 3.5.5.1-RXN)
   enzyme: Nit3, encoded by NIT3 (AT3G44320.1)
   enzyme: nitrilase, encoded by NIT4 (AT5G22300)
   enzyme: Nit2, encoded by NIT2 (AT3G44300.1)
- anandamide + H2O => arachidonate + ethanolamine (EC 3.5.1.99; RXN6666-2)
   enzyme: N-(long-chain-acyl)ethanolamine deacylase, encoded by AT5G64440
- an aliphatic nitrile + 2 H2O <=> a carboxylate + ammonium (EC 3.5.5.7; 3.5.5.7-RXN)
   enzyme: β-cyano-L-alanine hydratase/nitrilase, encoded by NIT4 (AT5G22300)
- aminomethylpyrimidine + H2O => 4-amino-2-methyl-5-pyrimidinemethanol + ammonium (EC 3.5.99.2; RXN-12613)
   enzyme: aminopyrimidine aminohydrolase, encoded by AT5G32470, AT3G16990
- tryptamine + secologanin => 3-α(S)-strictosidine + H2O (EC 3.5.99.13; STRICTOSIDINE-SYNTHASE-RXN)
   enzyme: strictosidine synthase, encoded by AT3G51430, AT3G51420, AT1G74000, AT3G51450, AT3G51440, AT1G74010, AT1G74020
- N-formyl-L-kynurenine + H2O => L-kynurenine + formate + H+ (EC 3.5.1.9; ARYLFORMAMIDASE-RXN)
   enzyme: arylformamidase, encoded by AT1G44542, AT4G35220, AT4G34180
- α-acetyldigitoxin + H2O => digitoxin + acetate + H+ (EC 3.5.1; RXN-20979)
   enzyme: enzyme, encoded by AT4G01130
- a [protein]-N4-(N-acetyl-β-D-glucosaminyl)-L-asparagine + H2O => N-acetyl-β-glucosaminylamine + a [protein]-L-aspartate + H+ (EC 3.5.1.52; 3.5.1.52-RXN)
   enzyme: peptide-N4-(N-acetyl-beta-glucosaminyl)asparagine amidase, encoded by AT5G49570
   enzyme: peptide-N(4)-(N-acetyl-beta-glucosaminyl)asparagine amidase, encoded by AT3G14920, AT5G05480, AT5G35690
- a monoamide of a dicarboxylate + H2O => a dicarboxylate + ammonium (EC 3.5.1.3; OMEGA-AMIDASE-RXN)
   enzyme: omega-amidase, encoded by AT5G12040
- UDP-3-O-[(3R)-3-hydroxyacyl]-N-acetyl-α-D-glucosamine + H2O => UDP-3-O-[(3R)-3-hydroxyacyl]-α-D-glucosamine + acetate (EC 3.5.1.108; RXN-22481)
   enzyme: UDP-3-O-acyl-N-acetylglucosamine deacetylase, encoded by AT1G25145, AT1G24793, AT1G25210, AT1G25054
- an N6-(1-hydroxy-2-oxopropyl)-[protein]-L-lysine + H2O => a [protein]-L-lysine + (R)-lactate (EC 3.5.1.124; RXN-17632)
   enzyme: protein deglycase, encoded by AT3G02720
